7alpha,12alpha-Dihydroxycholest-4-en-3-one (cpd03239) in ModelSEED biochemistry

formula C27H44O3, charge 0, mass 416.0; SMILES CC(C)CCC[C@@H](C)[C@H]1CC[C@H]2[C@@H]3[C@H](O)C=C4CC(=O)CC[C@]4(C)[C@H]3C[C@H](O)[C@]12C; InChIKey NNIXZULRBIHLGA-NIBOIBLTSA-N

Synonyms: 4-Cholesten-7alpha,12alpha-diol-3-one; 4-cholesten-7alpha,12alpha-diol-3-one; 7alpha,12alpha-Dihydroxy-4-cholesten-3-one; 7alpha,12alpha-dihydroxy-4-cholesten-3-one

KEGG C17339; MetaCyc CPD-7237; ChEBI 28477; BiGG xoldiolone

Formed in:
- NADP + 7alpha,12alpha-Dihydroxy-5beta-cholestan-3-one <=> NADPH + H+ + 7alpha,12alpha-Dihydroxycholest-4-en-3-one (rxn03294, EC 1.3.1.3, 1.3.99.6)
- NADPH + O2 + H+ + 7alpha-Hydroxycholest-4-en-3-one => H2O + NADP + 7alpha,12alpha-Dihydroxycholest-4-en-3-one (rxn03297, EC 1.14.13.-, 1.14.13.95)
- O2 + 2 H+ + 7alpha-Hydroxycholest-4-en-3-one + 2 FERROCYTOCHROME-B5 <=> H2O + 7alpha,12alpha-Dihydroxycholest-4-en-3-one + 2 FERRICYTOCHROME-B5 (rxn42887, EC 1.14.18.8)
- O2 + 7alpha-Hydroxycholest-4-en-3-one + reduced [NADPH--hemoprotein reductase] <=> H2O + H+ + 7alpha,12alpha-Dihydroxycholest-4-en-3-one + oxidized [NADPH--hemoprotein reductase] (rxn52340)
- O2 + 7alpha-Hydroxycholest-4-en-3-one + Reduced flavin <=> H2O + H+ + 7alpha,12alpha-Dihydroxycholest-4-en-3-one + Flavin (rxn58705)
Consumed in:
- 7alpha,12alpha-Dihydroxycholest-4-en-3-one + AH2 <=> 7alpha,12alpha-Dihydroxy-5alpha-cholestan-3-one + A (rxn06795, EC 1.3.99.5)